# T-box(Met) regulon

Organism: Bacillus clausii KSM-K16
Source: RegPrecise 3
Regulator type: RNA regulatory element
Size: 1 genes in 1 operons
Method: comparative genomics reconstruction; positions are relative to the first gene's start codon

Regulated operons:
Operon metS
  Element: GAATGTCTATGAACG... at -265 (score 68.4)
  metS (ABC0061): Methionyl-tRNA synthetase (EC 6.1.1.10)

Biological process: Amino acid metabolism
Effector: Met-tRNA
Regulator family: RF00230
Regulog: T-box(Met) - Bacillales
